MNXR154872: Biomass component: DNA

Reaction: 1000 Biomass: DNA (MNXM1092607) + 3247.5 diphosphate (MNXM11) = 831.9 dATP (MNXM286) + 791.9 dGTP (MNXM344) + 791.9 dCTP (MNXM360) + 831.9 dTTP (MNXM394)
Not balanced or not checked.

The same reaction in each source database:
- BiGG BIOMASS_DNA_c (Biomass component: DNA): 3.2475 Diphosphate + Biomass: DNA = 0.8319 DATP C10H12N5O12P3 + 0.7919 DCTP C9H12N3O13P3 + 0.7919 DGTP C10H12N5O13P3 + 0.8319 DTTP C10H13N2O14P3
